SPOP (Homo sapiens): relations recorded in PhosphoSitePlus

SPOP has its phosphorylation controlled by ATM [PMID 34133717]; CDK4 [PMID 23749302, 24719451, 25159151, 27251275, 29160310].